COVID-19
KEGG disease H02398
Also called: Coronavirus disease 2019
Category: Viral infectious disease

Coronavirus disease of 2019 (COVID-19) is a highly contagious respiratory infection that is caused by the severe acute respiratory syndrome coronavirus 2 (SARS-CoV-2). SARS-CoV-2 infects alveolar epithelial cells [mainly alveolar epithelial type 2 (AEC2) cells] through the angiotensin-converting enzyme 2 (ACE2) receptor. Upon the occupancy of ACE2 by SARS-CoV-2, the increased serum level of free Angiotensin II (Ang II) due to a reduction of ACE2-mediated degradation promotes activation of the NF-kappa B pathway via Ang II type 1 receptor (AT1R), followed by  interleukin-6 (IL-6) production. SARS-CoV-2 also activates the innate immune system; macrophage stimulation triggers the overproduction of pro-inflammatory cytokines, including IL-6, and the "cytokine storm", which results in systemic inflammatory response syndrome and multiple organ failure. The combined effects of complement activation, dysregulated neutrophilia, endothelial injury, and hypercoagulability appear to be intertwined to drive the severe features of COVID-19.

## Pathogens
- SARS-CoV-2

## Networks
- SARS coronavirus 2 (SARS-CoV-2) (nt06171)
- Complement cascade (nt06513)
- TLR signaling (nt06517)
- RLR signaling (nt06519)

## Drugs
- Remdesivir
- Molnupiravir
- Nirmatrelvir and ritonavir
- Tixagevimab and cilgavimab
- Sotrovimab
- Tozinameran
- Elasomeran
- COVID-19 vaccine
- COVID-19 vaccine
- SARS-CoV-2 Spike glycoprotein vaccine antigen nvx-cov2373
- Tocilizumab
- Baricitinib
- Vilobelimab
- Bamlanivimab
- Etesevimab
- Bebtelovimab
- Pemivibart

## Disease pathway maps
- Coronavirus disease - COVID-19 (hsa05171)

## Classification
- Human diseases in ICD-11 classification > 25 Codes for special purposes > International provisional assignment of new diseases of uncertain aetiology and emergency use > RA01  COVID-19
- Pathway-based classification of diseases > Immune system > nt06513  Complement cascade
- Pathway-based classification of diseases > Immune system > nt06517  TLR signaling
- Pathway-based classification of diseases > Immune system > nt06519  RLR signaling
- Genome-based classification of infectious diseases > Viral infections > Infections caused by +ssRNA viruses
- Infectious diseases by law in Japan [br08406.html]
- Specified pathogens by law in Japan [br08416.html]

## Cross-references
- ICD-11: RA01

## References
- Wu F et al. A new coronavirus associated with human respiratory disease in China. Nature 579:265-269 (2020) doi:10.1038/s41586-020-2008-3
- Hui DS et al. The continuing 2019-nCoV epidemic threat of novel coronaviruses to global health - The latest 2019 novel coronavirus outbreak in Wuhan, China. Int J Infect Dis 91:264-266 (2020) doi:10.1016/j.ijid.2020.01.009
- Kiselevskiy M et al. Immune Pathogenesis of COVID-19 Intoxication: Storm or Silence? Pharmaceuticals (Basel) 13:166 (2020) doi:10.3390/ph13080166
- Hojyo S et al. How COVID-19 induces cytokine storm with high mortality. Inflamm Regen 40:37 (2020) doi:10.1186/s41232-020-00146-3
- Zhang C et al. Cytokine release syndrome in severe COVID-19: interleukin-6 receptor antagonist tocilizumab may be the key to reduce mortality. Int J Antimicrob Agents 55:105954 (2020) doi:10.1016/j.ijantimicag.2020.105954
- Lo MW et al. COVID-19: Complement, Coagulation, and Collateral Damage. J Immunol 205:1488-1495 (2020) doi:10.4049/jimmunol.2000644
- Noris M et al. The case of complement activation in COVID-19 multiorgan impact. Kidney Int 98:314-322 (2020) doi:10.1016/j.kint.2020.05.013
- Java A et al. The complement system in COVID-19: friend and foe? JCI Insight 5:140711 (2020) doi:10.1172/jci.insight.140711
